Regulon: SMb21598 regulon
Species: Agrobacterium tumefaciens str. C58 (Cereon)
Database: RegPrecise 3
Biological process: Sugar utilization
Regulator family: LacI
Regulator locus tag: Atu4364
Regulog: SMb21598 - Rhizobiales
Regulator type: Transcription factor
Size: 7 genes in 2 operons
Method: comparative genomics reconstruction; positions are relative to the first gene's start codon

Regulated operons:
- SMb21598. Site: CGTCGTAAACGTTTACGAGA at -96 (score 6.6). Genes: SMb21598 (Atu4364): Transcriptional regulator for sugar utilization, LacI family.
- COG0673-COG1082-SMb21595-SMb21594-SMb21593-SMb21592. Site: TCTCGTAAACGTTTACGACG at -62 (score 6.4). Genes: COG0673 (Atu4363): Predicted dehydrogenases and related proteins; COG1082 (Atu4362): Sugar phosphate isomerases/epimerases; SMb21595 (Atu4361): Sugar ABC transporter, periplasmic sugar-binding protein; SMb21594 (Atu4360): Sugar ABC transporter, membrane spanning protein; SMb21593 (Atu4359): Sugar ABC transporter, inner membrane protein; SMb21592 (Atu4358): Sugar ABC transporter, ATP-binding protein.
